Organism: Homo sapiens

Ligands in cell-cell communication lists:
1. RTN4 (Reticulon-4): listed by Baccin 2019 (via LIANA), CellTalkDB, ConnectomeDB2025, EMBRACE (via LIANA), LIANA consensus, LRdb, NicheNet v1, NicheNet v2, OmniPath ligrecextra, Ramilowski 2015, connectomeDB2020, iTALK; plasma membrane ligand; literature supported; predicted; PMID 14592966
2. NFASC (Neurofascin): listed by ConnectomeDB2025, NicheNet v1, NicheNet v2; PMID 31501903
3. KCNA1 (Potassium voltage-gated channel subfamily A member 1): listed by NicheNet v2
4. NLGN1 (Neuroligin-1): listed by NicheNet v1; predicted
5. RTN4R (Reticulon-4 receptor): listed by Cellinker (via LIANA)

Receptor: CNTNAP1
Protein name: Contactin-associated protein 1